RHEA:22588: 4-aminobutanal = 1-pyrroline + H2O

Participants:
- 4-aminobutanal [4-ammoniobutanal]: CHEBI:58264; formula C4H10NO, charge 1; SMILES [NH3+]CCCC=O
- 1-pyrroline [1-pyrrolinium]: CHEBI:36781; formula C4H8N, charge 1; SMILES C1=[NH+]CCC1
- H2O [water]: CHEBI:15377; formula H2O, charge 0; SMILES O
Reaction SMILES (left to right): [H]C(=O)CCC[NH3+]>>C1=[NH+]CCC1.[H]O[H]
Status: approved, chemically balanced.
Cross-references: KEGG R07408; EcoCyc RXN-6423; MetaCyc RXN-6423
Comment: This reaction can occur spontaneously. RHEA:22588 part of RHEA:33247 RHEA:22588 part of RHEA:12268 RHEA:22588 part of RHEA:33287

Literature: PMID:16023116, PMID:4341347, PMID:3510672, PMID:12617754
